BioQ regulon
Mycobacterium sp. JLS, RegPrecise 3

Biological process: Biotin biosynthesis
Effector: Biotin
Regulator family: TetR
Regulator locus tag: Mjls_3091
Regulog: BioQ - Mycobacteriaceae
Regulator type: Transcription factor
Regulation mode: repressor
Size: 6 genes in 3 operons
Method: comparative genomics reconstruction; positions are relative to the first gene's start codon

Regulated operons:
Operon bioF-bioD
  Site: CCTGAACGGTGTTCAAT at -43 (score 5.9)
  bioF (Mjls_3094): 8-amino-7-oxononanoate synthase (EC 2.3.1.47)
  bioD (Mjls_3093): Dethiobiotin synthetase (EC 6.3.3.3)
Operon bioB-MAB_2683c-MAB_2682c
  Site: CCTGAACGGTGTTCAAT at -110 (score 5.9)
  bioB (Mjls_3090): Biotin synthase (EC 2.8.1.6)
  MAB_2683c (Mjls_3089): hypothetical protein
  MAB_2682c (Mjls_3088): hypothetical protein Rv1591
Operon bioQ
  Site: ATTGAACACCGTTCAGG at -30 (score 5.9)
  bioQ (Mjls_3091): Biotin repressor, TetR family
